Relations of Homo sapiens MATN2 in Comparative Toxicogenomics Database, through Pathway Commons
Gene-to-gene relations here were derived automatically, often by joining two papers through a shared chemical. They need not mean that one gene acts on the other.

MATN2 has its expression controlled by INS [PMID 28628672]; NOG [PMID 27188386]; TGFB1 [PMID 30165855].
MATN2 is affected by 17beta-estradiol [PMID 14664709, 19619570, 20660070, 30165855]; 2,3,7,8-tetrachlorodibenzodioxine [PMID 11007951, 17942748, 19619570, 20106945, 22298810, 26377647 and 1 more]; 3-isobutyl-1-methyl-7H-xanthine [PMID 28628672]; 4,4'-sulfonyldiphenol [PMID 31601247]; Arsenic [PMID 25304211]; Arsenic Trioxide [PMID 26705709]; BKM120 [PMID 36139627]; CGP 52608 [PMID 28238834]; Copper [PMID 20971185, 31162603]; Didecyldimethylammonium [PMID 32763356]; N(alpha)-methyl-L-tryptophan [PMID 31054353]; O-methyleugenol [PMID 32234424]; Rosiglitazone [PMID 25572481]; aflatoxin B1 [PMID 20106945, 30157460, 32234424]; all-trans-retinoic acid [PMID 16249480]; aristolochic acid A [PMID 33212167]; benzo[a]pyrene [PMID 20106945, 20713471, 21871943, 22316170, 22610609, 27901495 and 2 more]; benzo[a]pyrene diol epoxide I [PMID 20382639]; benzo[e]pyrene [PMID 30157460]; bisphenol A [PMID 27177772, 28628672, 33221593]; butanal [PMID 26079696]; chelator [PMID 31162603]; cisplatin [PMID 20705681]; crocidolite asbestos [PMID 29279043, 29523930]; cyclosporin A [PMID 20106945, 27989131].
MATN2 is affected by cytarabine [PMID 21198554]; dexamethasone [PMID 28628672]; dorsomorphin [PMID 27188386]; doxorubicin [PMID 29803840]; entinostat [PMID 26272509, 27188386]; indometacin [PMID 28628672]; irinotecan [PMID 18927307]; lead(0) [PMID 28903495]; methapyrilene [PMID 30157460]; methylmercury chloride [PMID 28001369]; nickel atom [PMID 25583101]; paclitaxel [PMID 20705681]; paracetamol [PMID 26690555]; phenethyl isothiocyanate [PMID 26678675]; phenylmercury acetate [PMID 27188386]; poly(amido amine) [PMID 23806026]; potassium chromate [PMID 22714537]; progesterone [PMID 20660070, 21795739]; rifampicin [PMID 27177772]; silicon dioxide [PMID 23806026, 25895662]; sodium arsenite [PMID 29301061, 37682722]; sotorasib [PMID 36139627]; sunitinib [PMID 31533062]; temozolomide [PMID 31758290]; tert-butyl hydroperoxide [PMID 15336504].
MATN2 is affected by trametinib [PMID 36139627]; trichostatin A [PMID 15901671, 24935251]; valproic acid [PMID 15901671, 23179753, 24383497, 24935251, 25979313, 29154799].
MATN2 is in a complex with RORA.